Thiamine metabolism in an organism that the file does not name
Subsystem of OptFlux repository model iVW583, a genome-scale metabolic model of an organism that the file does not name. It holds 3 reactions and 3 genes.

1. phosphomethylpyrimidine kinase (960), EC 2.7.4.7
   AHMP + ATP -> ADP + AHMPP  (cytoplasm)
   Genes: Contig1978.orf6

2. thiamine-phosphate diphosphorylase (959), EC 2.5.1.3
   AHMPP + THZP -> PPI + THMP  (cytoplasm)
   Genes: Contig1978.orf1

3. thiamine-phosphate kinase (958), EC 2.7.4.16
   ATP + THMP -> ADP + TPP  (cytoplasm)
   Genes: Contig1726.orf3